Organism: Staphylococcus aureus (strain COL)

Sub-pathway: heme O from protoheme
Step 1 of 1: Protoheme IX farnesyltransferase, gene ctaB (SACOL1125), UniProt Q5HGW8, EC 2.5.1.141
  heme b + (2E,6E)-farnesyl diphosphate + H2O = Fe(II)-heme o + diphosphate [RHEA:28070]
  Location: Cell membrane; Multi-pass membrane protein
  Function: Converts heme B (protoheme IX) to heme O by substitution of the vinyl group on carbon 2 of heme B porphyrin ring with a hydroxyethyl farnesyl side group.
  Evidence for the pathway: by sequence model

Pathway: heme O biosynthesis (porphyrin-containing compound metabolism) in Staphylococcus aureus (strain COL).
